PI-103 and Quercetin Attenuate PI3K-AKT Signaling Pathway in T- Cell Lymphoma Exposed to Hydrogen Peroxide
PI-103 and Quercetin Attenuate PI3K-AKT Signaling Pathway in T- Cell Lymphoma Exposed to Hydrogen Peroxide. Akhilendra Kumar Maurya, et al. PLoS One. 2016;11(8):e0160686. PMC4975451, Fig 8

Exposure of H2O2 induces ROS accumulation, which in turn activates TNFR1 and PI3K level. Activated PI3K phosphorylates AKT via activated PDK1 and thereby induces downstream survival factor BAD. This is consistent with reduced level of tumor suppressor PTEN—negative regulator of PI3K pathway. Enhanced level of ROS by H2O2 is suppressed by both PI-103 & QUE which in turn down-regulates phosphorylation of AKT, PDK1 and BAD. Additionally, QUE and PI-103 increase the level of PTEN and decrease TNFR1 as well as PKCα.

Candidate Homo sapiens genes, from OCR of the figure and alias matching: PTEN, PDK1, BAD
